CndH, Flavin-dependent halogenase (MITE MITE0000494; uniprot UPI0001932834, genpept CAQ43074.1)

Organism: Chondromyces crocatus
Cluster: chondrochloren A (MIBiG BGC0000970)
Cofactors: FAD
Chlorination of carrier-bound phenol in the chondrochloren A pathway. Carrier protein and flavinreductase are unknown.

Reaction 1: halogenation. Single chlorination of carrierbound chondrochloren precurser (phenol moiety)
  *c1ccc(O)cc1 => *c1ccc(O)c(Cl)c1 [intermediate]
  reaction SMARTS: [#6:1]1:[#6:5]:[#6:6](-[*]):[#6:4]:[#6:2]:[#6:3]:1-[#8:8]>>[#6:1]1(-[Cl]):[#6:5]:[#6:6](-[*]):[#6:4]:[#6:2]:[#6:3]:1-[#8:8]
  evidence: Heterologous expression; doi:10.1016/j.jmb.2008.10.057

References: doi:10.1016/j.jmb.2008.10.057, doi:10.1016/j.chembiol.2008.11.005